# Polycomb repressive complex 1
Type: complex
Organism: Homo sapiens
Identifier: SIGNOR-C408
Members: BMI1, PCGF2, PHC1, CBX2, PHC2, RNF2

Targets:
1. Polycomb repressive complex 1 (complex) down-regulates the activity of Histone H2A (protein family) by ubiquitination. PMID 25519132